CTP biosynthesis via de novo pathway in Bartonella bacilliformis (strain ATCC 35685 / KC583 / Herrer 020/F12,63)

Class: Pyrimidine metabolism

Sub-pathway: UDP from UMP (UMPK route)
Step 1 of 1: Uridylate kinase, gene pyrH (BARBAKC583_0585), UniProt Q8RT65, EC 2.7.4.22
  UMP + ATP = UDP + ADP [RHEA:24400]
  Regulation: Inhibited by UTP.
  Location: Cytoplasm
  Function: Catalyzes the reversible phosphorylation of UMP to UDP.
  Evidence for the pathway: by sequence model

Sub-pathway: CTP from UDP
Step 2 of 2: CTP synthase, gene pyrG (BARBAKC583_0530), UniProt A1US92, EC 6.3.4.2
  UTP + L-glutamine + ATP + H2O = CTP + L-glutamate + ADP + phosphate + 2 H(+) [RHEA:26426]
  L-glutamine + H2O = L-glutamate + NH4(+) [RHEA:15889]
  UTP + NH4(+) + ATP = CTP + ADP + phosphate + 2 H(+) [RHEA:16597]
  Regulation: Allosterically activated by GTP, when glutamine is the substrate; GTP has no effect on the reaction when ammonia is the substrate. The allosteric effector GTP functions by stabilizing the protein conformation that binds the tetrahedral intermediate(s) formed during glutamine hydrolysis. Inhibited by the product CTP, via allosteric rather than competitive inhibition.
  Function: Catalyzes the ATP-dependent amination of UTP to CTP with either L-glutamine or ammonia as the source of nitrogen. Regulates intracellular CTP levels through interactions with the four ribonucleotide triphosphates.
  Evidence for the pathway: by sequence model
